Candidate Homo sapiens genes, from OCR of the figure and alias matching: LRAT, DGAT1

Caption: Model of how DGAT1 deficiency modulates RA signaling in skin. LRAT is the major pathway for maintaining adequate stores of retinol, as retinyl esters, in the skin. However, the ARAT activity of DGAT1 is important for generating retinyl esters when retinol levels are excessive and preventing retinol toxicity. In DGAT1 deficiency in murine skin, excess retinol is converted to retinaldehyde and subsequently to RAs, which modulate gene expression and hair cycling. If retinol is depleted from the diet, the effects of DGAT1 deficiency are minimized.
Paper: Retinol Esterification by DGAT1 Is Essential for Retinoid Homeostasis in  Murine  Skin. Michelle Y. S. Shih, et al. J Biol Chem. 2009 Feb 13;284(7):4292-4299. PMC2640966, F7
Pathway figure: Model of how DGAT1 deficiency modulates RA signaling in skin
